Curated chemical-gene interactions, Comparative Toxicogenomics Database
Organism: Mus musculus

Interactions in context:
- UPP1 protein results in increased metabolism of the compound (PMID 15772079)

Compound: pyrimidine (MeSH C030986)
